Reaction: (1S,4R)-Iso-dihydrocarvone <-> (3S,6R)-6-Isopropenyl-3-methyl-2-oxo-oxepanone (SABIO-RK)